Glycogen
KEGG compound C00182

Properties:
- Formula: C24H42O21
- Exact mass: 666.2219
- Mol weight: 666.58

Pathways:
- Glucagon signaling pathway (map04922)

Cross-references:
- CAS: 9005-79-2
- PubChem: 3482
- NIKKAJI: J98.335G
